LTBP1 (latent transforming growth factor beta binding protein 1)
Signalling relations curated in SPIKE. Organism: Homo sapiens.

- Interacts with: IGFBP3 (IP) [PMID 16713569]; FN1 (IP) [PMID 16713569]; TGM2 [PMID 9060478]; ITGB5 (IP) [PMID 16713569]; ATN1 (IP) [PMID 16713569]